Induction, Sustained Hepatotoxicity
Key event 270, AOP-Wiki

Level of organisation: Individual
Component: process hepatotoxicity (MI:2141), action increased
Upstream events: Inhibition, Inducible Nitric Oxide Synthase by Metabolite CGA 265307
Downstream events: Induction, Sustained Cell Proliferation

Part of:
- Inhibition of iNOS, hepatotoxicity, and regenerative proliferation leading to liver tumors (AOP 32, as key event)